Ligand: butaprost (free acid form)
Type: synthetic organic

Targets:
1. DP1 receptor [PTGDR] (agonist, full agonist; pKi 4.9; human; PMID 10634944)
2. EP2 receptor [Ptger2] (agonist, full agonist; pKi 7.2; rat; PMID 9537820)
3. EP2 receptor [PTGER2] (agonist, full agonist, selective; pKi 5.9-7.0; human; PMID 10634944, 10462542)
4. EP3 receptor [Ptger3] (agonist, full agonist; pKi 4.9; rat; EP3α isoform; PMID 9537820)
5. EP3 receptor [PTGER3] (agonist, full agonist; pKi 5.8; human; EP3-III isoform; PMID 10634944)
6. EP4 receptor [Ptger4] (agonist, full agonist; pKi 4.8; rat; PMID 9537820)
7. EP4 receptor [PTGER4] (agonist, full agonist; pKi 4.7; human; PMID 10634944)
8. IP receptor [PTGIR] (agonist, full agonist; pKi 4.3; human; PMID 10634944)
9. TP receptor [TBXA2R] (agonist, full agonist; pKi 4.7; human; PMID 10634944)